# Egln1-Pde4d complex
Organism: Rattus norvegicus
Source: CORUM 5.0

Subunits:
1. Egln1
2. Pde4d